Pathway figure: Impairment of the autophagy-lysosomal pathway and activation of pyroptosis in macular corneal dystrophy
Paper: Impairment of the autophagy-lysosomal pathway and activation of pyroptosis in macular corneal dystrophy. Tao Zheng, et al. Cell Death Discov. 2020;6:85. PMC7487068, F7
Candidate Homo sapiens genes, from OCR of the figure and alias matching: CHST6, NLRP3, IL1B

Caption: CHST6 gene mutation and impairment of the autophagy signaling pathway induce excessive production of non-sulfated KS. Non-sulfated KS aggregations form clinically phenotypic features, depositing in the corneal stromal extracellular matrix and causing focal patchy white opacity. A chronic overload of non-sulfated KS aggregations, as a DAMP, triggers the NLRP3 inflammasome and keratocytes undergo pyroptosis via the intrinsic pathway. The caspase-1-mediated pyroptosis signaling pathway might be a latent therapeutic target for treatment of MCD.
